MRPS31: pathway-derived functional interactions
Reactome functional interaction network. Organism: Homo sapiens.

MRPS31 acts on [catalysis, same complex, shared input] GADD45GIP1, MRPL1, MRPL10, MRPL11, MRPL12, MRPL13, MRPL14, MRPL15, MRPL16, MRPL17, MRPL18, MRPL19, MRPL2, MRPL20, MRPL21, MRPL22, MRPL23, MRPL24, MRPL27, MRPL28, MRPL3, MRPL30, MRPL32, MRPL33, MRPL34, MRPL35, MRPL36, MRPL37, MRPL38, MRPL39, MRPL4, MRPL40, MRPL41, MRPL42, MRPL43, MRPL44, MRPL45, MRPL46, MRPL47, MRPL48, MRPL49, MRPL50, MRPL51, MRPL52, MRPL53, MRPL54, MRPL55, MRPL57, MRPL58, MRPL9, OXA1L.
MRPS31 is functionally linked, without direction, to [same complex, shared input] GFM1, GFM2, MRRF, MTIF2, MTIF3, MTRF1L, TUFM.
MRPS31 is functionally linked, without direction, to [same complex] AURKAIP1, CHCHD1, DAP3, ERAL1, KGD4, MRPS10, MRPS11, MRPS12, MRPS14, MRPS15, MRPS16, MRPS17, MRPS18A, MRPS18B, MRPS18C, MRPS2, MRPS21, MRPS22, MRPS23, MRPS24, MRPS25, MRPS26, MRPS27, MRPS28, MRPS30, MRPS33, MRPS34, MRPS35, MRPS5, MRPS6, MRPS7, MRPS9, PTCD3.